Organism: Saccharolobus solfataricus (strain ATCC 35092 / DSM 1617 / JCM 11322 / P2) (Sulfolobus solfataricus)

Sub-pathway: UDP from UMP (UMPK route)
Step 1 of 1: Uridylate kinase, gene pyrH (SSO0976), UniProt Q97ZE2, EC 2.7.4.22
  UMP + ATP = UDP + ADP [RHEA:24400]
  Regulation: Unlike most bacteria, is not activated by GTP. UTP acts as a competitive inhibitor against both substrates. High concentration of UMP abolishes the inhibition of UTP at low ATP concentrations, indicating that UTP binds to the acceptor site (UMP site).
  Location: Cytoplasm

Sub-pathway: CTP from UDP
Step 2 of 2: CTP synthase, gene pyrG (SSO0201), UniProt Q980S6, EC 6.3.4.2
  UTP + L-glutamine + ATP + H2O = CTP + L-glutamate + ADP + phosphate + 2 H(+) [RHEA:26426] PMID:21301086
  L-glutamine + H2O = L-glutamate + NH4(+) [RHEA:15889]
  UTP + NH4(+) + ATP = CTP + ADP + phosphate + 2 H(+) [RHEA:16597]
  Regulation: Allosterically activated by GTP, when glutamine is the substrate; GTP has no effect on the reaction when ammonia is the substrate. The allosteric effector GTP functions by stabilizing the protein conformation that binds the tetrahedral intermediate(s) formed during glutamine hydrolysis. Inhibited by the product CTP, via allosteric rather than competitive inhibition.
  Function: Catalyzes the ATP-dependent amination of UTP to CTP with either L-glutamine or ammonia as the source of nitrogen (PubMed:21301086). Regulates intracellular CTP levels through interactions with the four ribonucleotide triphosphates (By similarity).
  Evidence for the pathway: by sequence model

Pathway: CTP biosynthesis via de novo pathway (pyrimidine metabolism) in Saccharolobus solfataricus (strain ATCC 35092 / DSM 1617 / JCM 11322 / P2) (Sulfolobus solfataricus).
